Relations of Homo sapiens LRRC66 in Comparative Toxicogenomics Database, through Pathway Commons

LRRC66 is affected by aflatoxin B1 [PMID 30157460]; aristolochic acid A [PMID 33212167]; benzo[a]pyrene [PMID 27901495]; bisphenol A [PMID 25181051, 31601247, 32622090, 36232920]; cisplatin [PMID 27392435]; propanal [PMID 26079696]; rotenone [PMID 29955902]; trichostatin A [PMID 24935251]; valproic acid [PMID 29154799].